Organism: Homo sapiens

Complexes listed under this subunit:
[this subunit] x2 [PDB; PDB:4zya, PDB:8tc9, PDB:5xix, PDB:8tc8, PDB:8h53, PDB:8tc7]

Subunit: NARS1